EC 1.14.13.247: stachydrine N-demethylase (BRENDA)
Reaction: L-proline betaine + NAD(P)H + H+ + O2 = N-methyl-L-proline + formaldehyde + NAD(P)+ + H2O
Class: Oxidoreductases > Acting on paired donors, with incorporation or reduction of molecular oxygen > With NADH or NADPH as one donor, and incorporation of one atom of oxygen into the other donor
Synonyms: HpbB1-HpbC1, HpbB2-HpbC2, L-proline betaine N-demethylase, stachydrine demethylase, stc2
MetaCyc pathways: proline betaine degradation I

Protein:
- Sinorhizobium meliloti, Cereibacter sphaeroides, Paracoccus denitrificans, Paracoccus denitrificans Pd1222 [Daughtry 2012, Kumar 2014]

Natural substrates and products:
- L-proline betaine + NADH + H+ + O2 -> N-methyl-L-proline + formaldehyde + NAD+ + H2O (L-proline betaine is also called N,N-dimethylproline or stachydrine); Paracoccus denitrificans, Cereibacter sphaeroides, Paracoccus denitrificans Pd1222 [Kumar 2014]
- L-proline betaine + NADPH + H+ + O2 -> N-methyl-L-proline + formaldehyde + NADP+ + H2O (L-proline betaine is also called N,N-dimethylproline or stachydrine); Paracoccus denitrificans, Cereibacter sphaeroides, Paracoccus denitrificans Pd1222 [Kumar 2014]
- stachydrine + NADH + H+ + O2 -> N-methyl-L-proline + formaldehyde + NAD+ + H2O; Sinorhizobium meliloti [Daughtry 2012]
- stachydrine + NADPH + H+ + O2 -> N-methyl-L-proline + formaldehyde + NADP+ + H2O; Sinorhizobium meliloti [Daughtry 2012]

Substrates and products:
- no activity with N,N-dimethyl-glycine, N-methyl-glycine, and N-methyl-L-proline; Sinorhizobium meliloti [Daughtry 2012]

Cofactors:
- non-heme enzyme; Sinorhizobium meliloti [Daughtry 2012]
- [2Fe-2S]-center; Sinorhizobium meliloti [Daughtry 2012]
- NADH; Sinorhizobium meliloti, Paracoccus denitrificans, Cereibacter sphaeroides [Daughtry 2012, Kumar 2014]
- NADPH; Sinorhizobium meliloti, Paracoccus denitrificans, Cereibacter sphaeroides [Daughtry 2012, Kumar 2014]

Crystal structure:
- in complex with stachydrine, hanging drop vapor diffusion method, using 15% (w/v) poly(ethylene glycol) 3350, 20% (v/v) glycerol, 100 mM succinic acid buffer, pH 7.0, and 10 mM hexamine cobalt at 22°C; Sinorhizobium meliloti [Daughtry 2012]

Cloning:
- expressed in Escherichia coli BL21(DE3) cells; Sinorhizobium meliloti [Daughtry 2012]

Purification:
- Strep-Tactin resin column chromatography; Sinorhizobium meliloti [Daughtry 2012]

Names used:
- HpbB1-HpbC1; Paracoccus denitrificans, Cereibacter sphaeroides [Kumar 2014]
- HpbB2-HpbC2; Paracoccus denitrificans, Cereibacter sphaeroides [Kumar 2014]
- stachydrine demethylase; Sinorhizobium meliloti [Daughtry 2012]
- stc2; Sinorhizobium meliloti [Daughtry 2012]

References:
[Daughtry 2012] Daughtry, K.; Xiao, Y.; Stoner-Ma, D.; Cho, E.; Orville, A.; Liu, P.; Allen, K. Quaternary ammonium oxidative demethylation X-ray crystallographic, resonance Raman, and UV-visible spectroscopic analysis of a Rieske-type demethylase (2012), J. Am. Chem. Soc., 134, 2823-2834 .
[Kumar 2014] Kumar, R.; Zhao, S.; Vetting, M.; Wood, B.; Sakai, A.; Cho, K.; Solbiati, J.; Almo, S.; Sweedler, J.; Jacobson, M.; Gerlt, J.; Cronan, J. Prediction and biochemical demonstration of a catabolic pathway for the osmoprotectant proline betaine (2014), mBio, 5, e00933-13 .